Reaction: Starting state of a cluster of probably four manganese atoms [side 1] + O2 [side 2] = Fourth oxidation state of the cluster of manganese atoms in the Photosystem II [side 1] + 2 H2O [side 2]
Not balanced or not checked. Transport between compartments.
Compounds:
- Starting state of a cluster of probably four manganese atoms (MNXM1094103; biggM:s0)
- O2 (MNXM735438; chebi:15379), O2, charge 0, SMILES O=O
- Fourth oxidation state of the cluster of manganese atoms in the Photosystem II (MNXM1094107; biggM:s4)
- H2O (WATER; mnx:WATER), H2O, charge 0, SMILES [H]O[H]

The same reaction in each source database:
- BiGG: O2 O2 [lysosome] + Starting state of a cluster of probably four manganese atoms [u] = 2 H2O H2O [lysosome] + Fourth oxidation state of the cluster of manganese atoms in the Photosystem II [u]

Names: Oxygen evolving complex (step 5)

Source identifiers: BiGG OECe
MetaNetX MNXR160169
